# 8-demethylnovobiocic acid synthase
KEGG ortholog K12709
Symbol: novL, cloL, couL
EC: 6.3.1.15

Reactions catalysed
- 3-Amino-4,7-dihydroxy-8-chlorocoumarin + 3-Dimethylallyl-4-hydroxybenzoate <=> Chlorobiocic acid (R06776)
- 3-Methylpyrrole-2,4-dicarboxylic acid + 3-Amino-4,7-dihydroxycoumarin + ATP <=> 5-[[(4,7-Dihydroxy-2-oxo-2H-1-benzopyran-3-yl)amino]carbonyl]-4-methyl-1H-pyrrole-3-carboxylate + AMP + Diphosphate (R06777)
- 5-[[(4,7-Dihydroxy-2-oxo-2H-1-benzopyran-3-yl)amino]carbonyl]-4-methyl-1H-pyrrole-3-carboxylate + 3-Amino-4,7-dihydroxycoumarin + ATP + 2 S-Adenosyl-L-methionine <=> Coumermic acid + AMP + Diphosphate + 2 S-Adenosyl-L-homocysteine (R06778)
- ATP + 3-Dimethylallyl-4-hydroxybenzoate + 3-Amino-4,7-dihydroxycoumarin <=> AMP + Diphosphate + 8-Demethylnovobiocic acid (R10453)

Pathways
- Novobiocin biosynthesis (map00401)
- Metabolic pathways (map01100)
- Biosynthesis of secondary metabolites (map01110)

Functional classification
- Enzymes > 6. Ligases > 6.3  Forming carbon-nitrogen bonds > 6.3.1  Acid-D-ammonia (or amine) ligases (amide synthases) > 6.3.1.15  8-demethylnovobiocic acid synthase

References
- Steffensky M et al. Identification of the novobiocin biosynthetic gene cluster of Streptomyces spheroides NCIB 11891. Antimicrob Agents Chemother 44:1214-22 (2000) doi:10.1128/AAC.44.5.1214-1222.2000
- Pojer F et al. Molecular cloning and sequence analysis of the clorobiocin biosynthetic gene cluster: new insights into the biosynthesis of aminocoumarin antibiotics. Microbiology 148:3901-11 (2002) doi:10.1099/00221287-148-12-3901
- Schmutz E et al. An unusual amide synthetase (CouL) from the coumermycin A1 biosynthetic gene cluster from Streptomyces rishiriensis DSM 40489. Eur J Biochem 270:4413-9 (2003) doi:10.1046/j.1432-1033.2003.03830.x
